psen1 (ZFIN:ZDB-GENE-991119-4)
Organism: Danio rerio
Type: Gene Ontology causal activity model

Annotated activities:
- psen1 acts causally upstream of or within swimming behavior [mutant phenotype: PMID 23345232]
- psen1 acts causally upstream of or within response to hypoxia [mutant phenotype: PMID 27031468]
- psen1 acts causally upstream of or within somite development [mutant phenotype: PMID 19563801]
- psen1 acts causally upstream of or within amyloid-beta formation [direct assay: PMID 10521267]
- psen1 acts causally upstream of or within melanocyte differentiation [mutant phenotype: PMID 19563801]
- psen1 acts causally upstream of or within optomotor response [mutant phenotype: PMID 28623607]
- psen1 acts causally upstream of or within regulation of endopeptidase activity [direct assay: PMID 25814654]
- psen1 acts causally upstream of or within lymphangiogenesis [mutant phenotype: PMID 20466977]
- psen1 acts causally upstream of or within brain development [mutant phenotype: PMID 23345232]
- psen1 acts causally upstream of or within Notch signaling pathway [mutant phenotype: PMID 23345232]
Other statements:
- psen1 (located in membrane) [direct assay: PMID 10521267]
- psen1 (located in membrane) [sequence similarity: PMID 10521267]